Paper: PMC6268623
Pathway figure: The reaction pathway from anthranilic acid derivatives to 2,2′-arylene-bis(4H-3,1-benzoxazin-4-one) derivatives
